# EIF2B2
Organism: Homo sapiens

Complexes listed under this subunit:
EIF2B2-EIF2B3-EIF2B4-EIF2B5 complex: EIF2B2, EIF2B5, EIF2B3, EIF2B4 [CORUM, Havugimana2012, PDB, hu.MAP2; PMID 24532666; PDB:8tqo]
EIF2B1-EIF2B2-EIF2B3-EIF2B4-EIF2B5 complex: EIF2B2 x2, EIF2B5 x2, EIF2B1 x2, EIF2B3 x2, EIF2B4 x2 [CORUM, Compleat, ComplexPortal, PDB, hu.MAP2; PMID 35416150, 8506384, 29599245, 29599213, 14755292, 24532666; PDB:6CAJ, PDB:7kmf, PDB:7TRJ, PDB:7d46, PDB:6caj, PDB:7trj, PDB:6EZO, PDB:8tqz]